Organism: Staphylococcus aureus (strain MW2)

Member: Capsular polysaccharide biosynthesis protein CapA, gene capA (MW2584), UniProt Q9RQQ1
  Location: Cell membrane; Multi-pass membrane protein
  Function: Required for the biosynthesis of type 1 capsular polysaccharide.

Pathway: capsule polysaccharide biosynthesis (capsule biogenesis) in Staphylococcus aureus (strain MW2).
